# sasA

Organism: Thermosynechococcus vestitus
Source: iPTMnet
Note: the organism is that of the substrates

Substrates (phosphorylation sites) (1):
- sasA: H160 (UniProt); PMID 22512339
